MNXR174300: chondroitinsulfatase

Reaction: H(+) (MNXM1) + sulfate (MNXM58) + Heparan-NAc-Glc (MNXM740921) = Heparan-NAc-Glc-6S (MNXM727176) + H2O (WATER)
Mass and charge balanced.
EC numbers: 3.1.6.14 (N-acetylglucosamine-6-sulfatase)

The same reaction in each source database:
- ModelSEED rxn17883 (chondroitinsulfatase; 2-acetamido-2-deoxy-D-glucose 6-sulfate sulfatase; 3.1.6.14-RXN.c; N-acetyl-D-glucosamine-6-sulfate 6-sulfohydrolase; N-acetylglucosamine 6-sulfate sulfatase; N-acetylglucosamine-6-sulfatase; O,N-disulfate O-sulfohydrolase; acetylglucosamine 6-sulfatase): H2O + Heparan-NAc-Glc-6S = Sulfate + H+ + Heparan-NAc-Glc
